MNXR186819: reaction in the MetaNetX namespace

Reaction: 4 H(+) (MNXM1) + spheroidene (MNXM2433) + 4 Reduced-ferredoxins (MNXM681091) + 2 O2 (MNXM735438) = 4 Oxidized-ferredoxins (MNXM588581) + spheroiden-2-one (MNXM6437) + 3 H2O (WATER)
Mass and charge balanced.
Compounds:
- H(+) (MNXM1; mnx:PROTON), H, charge 1, SMILES [H+]
- spheroidene (MNXM2433; chebi:35330), C41H60O, charge 0, SMILES COC(C)(C)C/C=C/C(C)=C/C=C/C(C)=C/C=C/C(C)=C/C=C/C=C(C)/C=C/C=C(\C)CC/C=C(\C)CCC=C(C)C
- Reduced-ferredoxins (MNXM681091; seedM:cpd28082), Fe2S2*8, charge 5, SMILES [*][*][Fe+2]1([*][*])S[Fe+3]([*][*])([*][*])S1
- O2 (MNXM735438; chebi:15379), O2, charge 0, SMILES O=O
- Oxidized-ferredoxins (MNXM588581; seedM:cpd27757), Fe2S2*8, charge 6, SMILES [*][*][Fe+3]1([*][*])S[Fe+3]([*][*])([*][*])S1
- spheroiden-2-one (MNXM6437; chebi:62480), C41H58O2, charge 0, SMILES COC(C)(C)C(=O)/C=C/C(C)=C/C=C/C(C)=C/C=C/C(C)=C/C=C/C=C(C)/C=C/C=C(\C)CC/C=C(\C)CCC=C(C)C
- H2O (WATER; mnx:WATER), H2O, charge 0, SMILES [H]O[H]

The same reaction in each source database:
- ModelSEED rxn46342: 2 O2 + 4 H+ + Spheroidene + 4 Reduced-ferredoxins = 3 H2O + Spheroidenone + 4 Oxidized-ferredoxins
